RAI1 (Homo sapiens): relations recorded in Comparative Toxicogenomics Database
This database curates links between chemicals and genes. Its gene-to-gene pairs are inferred by rule, often only because both genes are linked to the same chemical, so the cited papers may not show a direct effect.

RAI1 has its expression controlled by INS [PMID 28628672].
RAI1 has its state changed by OGA.
RAI1 is affected by 17beta-estradiol [PMID 21453500, 23019147]; 2-methylcholine [PMID 21179406]; 2-palmitoylglycerol [PMID 37199045]; 3-isobutyl-1-methyl-7H-xanthine [PMID 28628672]; 4,4'-sulfonyldiphenol [PMID 31601247]; Arsenic [PMID 32525701]; CGP 52608 [PMID 28238834]; FR900359 [PMID 37730182]; aflatoxin B1 [PMID 30157460]; aristolochic acid A [PMID 33212167]; benzo[a]pyrene [PMID 20064835, 27901495]; benzo[a]pyrene diol epoxide I [PMID 19150397, 20382639]; bisphenol A [PMID 31601247]; bisphenol F [PMID 28628672]; butan-1-ol [PMID 29432896]; butanal [PMID 26079696]; caffeine [PMID 35688186]; coumarin [PMID 35688186]; coumestrol [PMID 19167446]; crocidolite asbestos [PMID 29523930]; cyclosporin A [PMID 27989131]; dexamethasone [PMID 28628672]; dicrotophos [PMID 28302478]; doxorubicin [PMID 29803840]; enzyme inhibitor [PMID 23301498].
RAI1 is affected by formaldehyde [PMID 20655997]; indometacin [PMID 28628672]; menadione [PMID 20044591]; methyl methanesulfonate [PMID 23649840]; paracetamol [PMID 26690555]; progesterone [PMID 21453500]; sunitinib [PMID 31533062]; tebuconazole [PMID 30458266]; trichostatin A [PMID 28542535]; urethane [PMID 28818685]; valproic acid [PMID 23527032, 25979313, 28001369, 29154799].
RAI1 is in a complex with RORA.